Regulon: L10_leader regulon
Species: Staphylococcus epidermidis ATCC 12228
Database: RegPrecise 3
Biological process: Ribosome biogenesis
Regulator family: RF00557
Regulog: L10_leader - Staphylococcaceae
Regulator type: RNA regulatory element
Size: 2 genes in 1 operons
Method: comparative genomics reconstruction; positions are relative to the first gene's start codon

Regulated operons:
Operon rplJ-rplL
  Element: TACTTGTGATTATTT... at -186 (score 78.4)
  rplJ (SE0303): LSU ribosomal protein L10p (P0)
  rplL (SE0304): LSU ribosomal protein L7/L12 (P1/P2)
